Relations of Homo sapiens RHBDF2 in Comparative Toxicogenomics Database, through Pathway Commons
This database curates links between chemicals and genes. Its gene-to-gene pairs are inferred by rule, often only because both genes are linked to the same chemical, so the cited papers may not show a direct effect.

RHBDF2 has its expression controlled by INS [PMID 28628672]; PPARA [PMID 19710929].
RHBDF2 is affected by 17beta-estradiol [PMID 20106945, 31614463]; 2-methylcholine [PMID 21179406]; 2-palmitoylglycerol [PMID 37199045]; 3-isobutyl-1-methyl-7H-xanthine [PMID 28628672]; Copper [PMID 24690739]; FR900359 [PMID 37730182]; Lactic Acid [PMID 30851411]; N-Nitrosopyrrolidine [PMID 32234424]; N-methyl-4-phenylpyridinium [PMID 24810058]; O-methyleugenol [PMID 32234424]; aflatoxin B1 [PMID 20106945, 21632981]; all-trans-retinoic acid [PMID 23724009, 33167477]; aristolochic acid A [PMID 33212167]; atrazine [PMID 22378314]; benzo[a]pyrene [PMID 20106945, 21632981, 22316170, 26238291, 27901495, 32234424]; benzo[a]pyrene diol epoxide I [PMID 26238291]; benzo[e]pyrene [PMID 30157460]; bis(2-ethylhexyl) phthalate [PMID 31163220]; caffeine [PMID 35688186]; cisplatin [PMID 27392435]; cobalt dichloride [PMID 19376846]; copper(II) sulfate [PMID 19549813]; coumarin [PMID 35688186]; cyclosporin A [PMID 20106945, 25562108, 27989131]; dexamethasone [PMID 28628672].
RHBDF2 is affected by disulfiram [PMID 24690739]; doxorubicin [PMID 29803840]; hydrogen peroxide [PMID 20044591]; indometacin [PMID 28628672]; methapyrilene [PMID 30157460]; nickel atom [PMID 25583101]; perfluorononanoic acid [PMID 32588087]; pirinixic acid [PMID 19710929]; quercetin [PMID 21632981]; rotenone [PMID 29955902]; sulforaphane [PMID 31838189]; sunitinib [PMID 31533062]; tris(2-butoxyethyl) phosphate [PMID 29024780]; urethane [PMID 28818685]; valproic acid [PMID 29154799]; zoledronic acid [PMID 24714768].